Glycolysis in Clostridium botulinum (strain Langeland / NCTC 10281 / Type F)

Class: Carbohydrate degradation

Sub-pathway: D-glyceraldehyde 3-phosphate and glycerone phosphate from D-glucose
Step 2 of 4: Glucose-6-phosphate isomerase, gene pgi (CLI_3449), UniProt A7GIL4, EC 5.3.1.9
  alpha-D-glucose 6-phosphate = beta-D-fructose 6-phosphate [RHEA:11816]
  Location: Cytoplasm
  Evidence for the pathway: by sequence model
Step 3 of 4: ATP-dependent 6-phosphofructokinase, gene pfkA (CLI_3557), UniProt A7GIW9, EC 2.7.1.11
  beta-D-fructose 6-phosphate + ATP = beta-D-fructose 1,6-bisphosphate + ADP + H(+) [RHEA:16109]
  Cofactors: Mg(2+)
  Regulation: Allosterically activated by ADP and other diphosphonucleosides, and allosterically inhibited by phosphoenolpyruvate.
  Location: Cytoplasm
  Evidence for the pathway: by sequence model

Sub-pathway: D-glyceraldehyde 3-phosphate from glycerone phosphate
Step 1 of 1: Triosephosphate isomerase, gene tpiA (CLI_0293), UniProt A7G9Y1, EC 5.3.1.1
  D-glyceraldehyde 3-phosphate = dihydroxyacetone phosphate [RHEA:18585]
  Location: Cytoplasm
  Function: Involved in the gluconeogenesis. Catalyzes stereospecifically the conversion of dihydroxyacetone phosphate (DHAP) to D-glyceraldehyde-3-phosphate (G3P).
  Evidence for the pathway: by sequence model

Sub-pathway: pyruvate from D-glyceraldehyde 3-phosphate
Step 2 of 5: Phosphoglycerate kinase, gene pgk (CLI_0292), UniProt A7G9Y0, EC 2.7.2.3
  (2R)-3-phosphoglycerate + ATP = (2R)-3-phospho-glyceroyl phosphate + ADP [RHEA:14801]
  Location: Cytoplasm
  Evidence for the pathway: by sequence model
Step 3 of 5: 2,3-bisphosphoglycerate-independent phosphoglycerate mutase, gene gpmI (CLI_0294), UniProt A7G9Y2, EC 5.4.2.12
  (2R)-2-phosphoglycerate = (2R)-3-phosphoglycerate [RHEA:15901]
  Cofactors: Mn(2+)
  Function: Catalyzes the interconversion of 2-phosphoglycerate and 3-phosphoglycerate.
  Evidence for the pathway: by sequence model
Step 4 of 5: Enolase, gene eno (CLI_0295), UniProt A7G9Y3, EC 4.2.1.11
  (2R)-2-phosphoglycerate = phosphoenolpyruvate + H2O [RHEA:10164]
  Cofactors: Mg(2+)
  Location: Cytoplasm. Secreted. Cell surface
  Evidence for the pathway: by sequence model
